Lithium
Danio rerio, Comparative Toxicogenomics Database, MeSH D008094

Interactions in context:
- Lithium inhibits the reaction [SLC13A2 protein results in increased uptake of Citric Acid] (PMID 12826022)
